Organism: Homo sapiens
Source: DisGeNet, disease

Members (3):
1. FGF9, GDF5, NOG

Category: Multiple synostoses syndrome 1